Functional roles, each with the reactions it catalyses.

3-ketoacyl-CoA thiolase (EC 2.3.1.16)
  rxn00178: 2 Acetyl-CoA <=> CoA + Acetoacetyl-CoA
  rxn00676: Acetyl-CoA + Propionyl-CoA <=> CoA + 2-Methylacetoacetyl-CoA
  rxn00874: Acetyl-CoA + Butyryl-CoA <=> CoA + 3-Oxohexanoyl-CoA
  rxn02680: Acetyl-CoA + Octanoyl-CoA <=> CoA + 3-Oxodecanoyl-CoA
  rxn02804: Acetyl-CoA + Myristoyl-CoA <=> CoA + 3-Oxopalmitoyl-CoA
  rxn03243: Acetyl-CoA + Decanoyl-CoA <=> CoA + 3-Oxododecanoyl-CoA
  rxn03248: Acetyl-CoA + Hexanoyl-CoA <=> CoA + 3-Oxooctanoyl-CoA
  rxn06510: Acetyl-CoA + Lauroyl-CoA <=> CoA + 3-Oxotetradecanoyl-CoA
Long-chain-fatty-acid--CoA ligase (EC 6.2.1.3)
  rxn00947: ATP + CoA + Palmitate <=> PPi + AMP + Palmitoyl-CoA
  rxn00988: ATP + CoA + Acetoacetate <=> PPi + AMP + Acetoacetyl-CoA
  rxn05247: ATP + CoA + H+ + fa1 <=> PPi + AMP + fa1coa
  rxn05248: ATP + CoA + H+ + fa4 <=> PPi + AMP + fa4coa
  rxn05249: ATP + CoA + H+ + fa3 <=> PPi + AMP + fa3coa
  rxn05250: ATP + CoA + H+ + fa6 <=> PPi + AMP + fa6coa
  rxn05251: ATP + CoA + H+ + fa12 <=> PPi + AMP + fa12coa
  rxn05252: ATP + CoA + H+ + fa11 <=> PPi + AMP + fa11coa
  rxn05736: ATP + CoA + Myristic acid <=> PPi + AMP + Myristoyl-CoA
  rxn09448: ATP + CoA + H+ + octadecenoate <=> PPi + AMP + Octadecenoyl-CoA
  rxn09449: ATP + CoA + ocdca <=> PPi + AMP + strcoa
  rxn09450: ATP + CoA + H+ + hexadecenoate <=> PPi + AMP + Hexadecenoyl-CoA
Enoyl-CoA hydratase (EC 4.2.1.17)
  rxn02167: (S)-3-Hydroxybutyryl-CoA <=> H2O + Crotonyl-CoA
  rxn02181: 3-Hydroxypropanoyl-CoA <=> H2O + Acrylyl-CoA
  rxn02911: (S)-3-Hydroxydodecanoyl-CoA <=> H2O + (2E)-Dodecenoyl-CoA
  rxn02934: 2-methyl-3-hydroxy-butyryl-CoA <=> H2O + Tiglyl-CoA
  rxn02949: H2O + Methacrylyl-CoA <=> (S)-3-Hydroxyisobutyryl-CoA
  rxn03240: (S)-3-Hydroxyhexadecanoyl-CoA <=> H2O + (2E)-Hexadecenoyl-CoA
  rxn03241: (S)-3-Hydroxytetradecanoyl-CoA <=> H2O + (2E)-Tetradecenoyl-CoA
  rxn03245: (S)-Hydroxydecanoyl-CoA <=> H2O + (2E)-Decenoyl-CoA
  rxn03247: (S)-Hydroxyoctanoyl-CoA <=> H2O + (2E)-Octenoyl-CoA
Acyl-CoA dehydrogenase, short-chain specific (EC 1.3.99.2)
  rxn00868: NADH + H+ + Crotonyl-CoA => NAD + Butyryl-CoA
  rxn02268: O2 + 2 2-Methylbutyryl-CoA => 2 H2O + 2 Tiglyl-CoA
  rxn05732: NADH + H+ + (2E)-Hexadecenoyl-CoA => NAD + Palmitoyl-CoA
  rxn10010: NADH + H+ + (2E)-Hexenoyl-CoA => NAD + Hexanoyl-CoA
  rxn10011: NADH + H+ + (2E)-Octenoyl-CoA => NAD + Octanoyl-CoA
  rxn10012: NADH + H+ + (2E)-Decenoyl-CoA => NAD + Decanoyl-CoA
  rxn10013: NADH + H+ + (2E)-Dodecenoyl-CoA => NAD + Lauroyl-CoA
  rxn10014: NADH + H+ + (2E)-Tetradecenoyl-CoA => NAD + Myristoyl-CoA
Long-chain fatty acid transport protein
  rxn10161: H+ [outside] + ocdca [outside] <=> H+ [inside] + ocdca [inside]
  rxn10162: H+ [outside] + Palmitate [outside] <=> H+ [inside] + Palmitate [inside]
  rxn10163: H+ [outside] + Myristic acid [outside] <=> H+ [inside] + Myristic acid [inside]

Name of this SEED subsystem: Fatty acid degradation regulons
Class: Fatty Acids, Lipids, and Isoprenoids > Fatty acids